Organism: Mus musculus

Receptors in cell-cell communication lists:
1. Calm1 (Calmodulin-1): listed by NicheNet v1; predicted
2. Egfr (Epidermal growth factor receptor): listed by NicheNet v1; predicted
3. Prnp (Major prion protein): listed by NicheNet v1; predicted
4. Ptk2b (Protein-tyrosine kinase 2-beta): listed by NicheNet v1; predicted

Ligand: Mapt
Protein name: Microtubule-associated protein tau